Transport (pathway) (part 9 of 10)

ModelSEED model template for mycobacteria. Each reaction is followed by the functional roles that bring it into a model.

H+ [outside] + TTP [outside] <=> H+ [inside] + TTP [inside] (rxn29871; gapfilling)
UTP [outside] + H+ [outside] <=> UTP [inside] + H+ [inside] (rxn29873; gapfilling)
Hexoses [outside] <=> Hexoses [inside] (rxn29875; gapfilling)
Oligosaccharides [outside] <=> Oligosaccharides [inside] (rxn29876; gapfilling)
Fructose [outside] <=> Fructose [inside] (rxn29877; gapfilling)
Polyamines [outside] <=> Polyamines [inside] (rxn29878; gapfilling)
Isochorismate [outside] <=> Isochorismate [inside] (rxn29879; gapfilling)
BIOPTERIN [outside] <=> BIOPTERIN [inside] (rxn29880; gapfilling)
D-Glucose [outside] <=> D-Glucose [inside] (rxn29881; gapfilling)
Sugar [outside] <=> Sugar [inside] (rxn29882; gapfilling)
1,2-Diacyl-sn-glycerol [outside] <=> 1,2-Diacyl-sn-glycerol [inside] (rxn29884; gapfilling)
1,2-dibutyrin [outside] <=> 1,2-dibutyrin [inside] (rxn29885; gapfilling)
H+ [outside] + Purines [outside] <=> H+ [inside] + Purines [inside] (rxn29886; gapfilling)
H+ [outside] + D-Glucose [outside] <=> H+ [inside] + D-Glucose [inside] (rxn29887; gapfilling)
Folate [inside] <=> Folate [outside] (rxn29888; gapfilling)
NUCLEOTIDE-SUGARS [outside] <=> NUCLEOTIDE-SUGARS [inside] (rxn29889; gapfilling)
2-phospho-4--cytidine5-diphospho-2-C-methyl-D-erythritol [outside] <=> 2-phospho-4--cytidine5-diphospho-2-C-methyl-D-erythritol [inside] (rxn29890; gapfilling)
4--cytidine5-diphospho-2-C-methyl-D-erythritol [outside] <=> 4--cytidine5-diphospho-2-C-methyl-D-erythritol [inside] (rxn29891; gapfilling)
ADPglucose [outside] <=> ADPglucose [inside] (rxn29892; gapfilling)
UDP-N-acetylmuramoyl-L-Ala-D-gamma-Glu-6-carboxy-L-Lys-(D-Ala)2 [outside] <=> UDP-N-acetylmuramoyl-L-Ala-D-gamma-Glu-6-carboxy-L-Lys-(D-Ala)2 [inside] (rxn29893; gapfilling)
UDPMurAc(oyl-L-Ala-D-gamma-Glu-L-Lys-D-Ala-D-Ala) [outside] <=> UDPMurAc(oyl-L-Ala-D-gamma-Glu-L-Lys-D-Ala-D-Ala) [inside] (rxn29894; gapfilling)
ADP ribose 1''-phosphate [outside] <=> ADP ribose 1''-phosphate [inside] (rxn29895; gapfilling)
UDP-Mur2Ac(oyl-L-Ala-g-D-Glu-L-Lys-D-Ala) [outside] <=> UDP-Mur2Ac(oyl-L-Ala-g-D-Glu-L-Lys-D-Ala) [inside] (rxn29896; gapfilling)
UDP-4-oxo-6-deoxy-D-glucose [outside] <=> UDP-4-oxo-6-deoxy-D-glucose [inside] (rxn29898; gapfilling)
ADP-ribose 1'',2''-phosphate [outside] <=> ADP-ribose 1'',2''-phosphate [inside] (rxn29899; gapfilling)
dTDPglucose [outside] <=> dTDPglucose [inside] (rxn29900; gapfilling)
dTDP-4-oxo-L-rhamnose [outside] <=> dTDP-4-oxo-L-rhamnose [inside] (rxn29901; gapfilling)
dTDP-rhamnose [outside] <=> dTDP-rhamnose [inside] (rxn29902; gapfilling)
GDP-4-dehydro-D-rhamnose [outside] <=> GDP-4-dehydro-D-rhamnose [inside] (rxn29903; gapfilling)
GDP-glucose [outside] <=> GDP-glucose [inside] (rxn29904; gapfilling)
GDP-L-galactose [outside] <=> GDP-L-galactose [inside] (rxn29905; gapfilling)
GDP-mannose [outside] <=> GDP-mannose [inside] (rxn29906; gapfilling)
UDP-2,3-bis(3-hydroxytetradecanoyl)glucosamine [outside] <=> UDP-2,3-bis(3-hydroxytetradecanoyl)glucosamine [inside] (rxn29907; gapfilling)
UDPgalacturonate [outside] <=> UDPgalacturonate [inside] (rxn29908; gapfilling)
UDP-xylose [outside] <=> UDP-xylose [inside] (rxn29909; gapfilling)
UDP-L-rhamnose [outside] <=> UDP-L-rhamnose [inside] (rxn29912; gapfilling)
UDP-3-O-(beta-hydroxymyristoyl)-N-acetylglucosamine [outside] <=> UDP-3-O-(beta-hydroxymyristoyl)-N-acetylglucosamine [inside] (rxn29914; gapfilling)
Monosaccharides [outside] <=> Monosaccharides [inside] (rxn29916; gapfilling)
Sugar-alcohols [outside] <=> Sugar-alcohols [inside] (rxn29917; gapfilling)
0.5 O2 [inside] + 4 H+ [inside] + Ubiquinol-8 [inside] => H2O [inside] + 4 H+ [outside] + Ubiquinone-8 [inside] (rxn30002; gapfilling)
H+ [inside] + 3-Sulfinoalanine [inside] <=> H+ [outside] + 3-Sulfinoalanine [outside] (rxn30230; gapfilling)
Ursin [inside] <=> Ursin [outside] (rxn30248; gapfilling)
CELB [inside] <=> CELB [outside] (rxn30253; gapfilling)
H2O [inside] + ATP [inside] + L-Cystathionine [outside] => ADP [inside] + Phosphate [inside] + H+ [inside] + L-Cystathionine [inside] (rxn30257; gapfilling)
L-Cystathionine [inside] <=> L-Cystathionine [outside] (rxn30258; gapfilling)
H2O [inside] + ATP [inside] + L-ala-L-asp [outside] => ADP [inside] + Phosphate [inside] + H+ [inside] + L-ala-L-asp [inside] (rxn30259; gapfilling)
L-ala-L-asp [inside] <=> L-ala-L-asp [outside] (rxn30260; gapfilling)
L-alanine-L-glutamate [inside] <=> L-alanine-L-glutamate [outside] (rxn30261; gapfilling)
H2O [inside] + ATP [inside] + L-ala-gly [outside] => ADP [inside] + Phosphate [inside] + H+ [inside] + L-ala-gly [inside] (rxn30262; gapfilling)
L-ala-gly [inside] <=> L-ala-gly [outside] (rxn30263; gapfilling)
H2O [inside] + ATP [inside] + L-ala-L-his [outside] => ADP [inside] + Phosphate [inside] + H+ [inside] + L-ala-L-his [inside] (rxn30264; gapfilling)
L-ala-L-his [inside] <=> L-ala-L-his [outside] (rxn30265; gapfilling)
H2O [inside] + ATP [inside] + L-ala-L-leu [outside] => ADP [inside] + Phosphate [inside] + H+ [inside] + L-ala-L-leu [inside] (rxn30266; gapfilling)
L-ala-L-leu [inside] <=> L-ala-L-leu [outside] (rxn30267; gapfilling)
H2O [inside] + ATP [inside] + L-ala-L-gln [outside] => ADP [inside] + Phosphate [inside] + H+ [inside] + L-ala-L-gln [inside] (rxn30268; gapfilling)
L-ala-L-gln [inside] <=> L-ala-L-gln [outside] (rxn30269; gapfilling)
H2O [inside] + ATP [inside] + L-ala-L-thr [outside] => ADP [inside] + Phosphate [inside] + H+ [inside] + L-ala-L-thr [inside] (rxn30270; gapfilling)
L-ala-L-thr [inside] <=> L-ala-L-thr [outside] (rxn30271; gapfilling)
H2O [inside] + ATP [inside] + gly-L-gly [outside] => ADP [inside] + Phosphate [inside] + H+ [inside] + gly-L-gly [inside] (rxn30272; gapfilling)
gly-L-gly [inside] <=> gly-L-gly [outside] (rxn30273; gapfilling)
H2O [inside] + ATP [inside] + gly-L-met [outside] => ADP [inside] + Phosphate [inside] + H+ [inside] + gly-L-met [inside] (rxn30274; gapfilling)
gly-L-met [inside] <=> gly-L-met [outside] (rxn30275; gapfilling)
H2O [inside] + ATP [inside] + gly-L-asn [outside] => ADP [inside] + Phosphate [inside] + H+ [inside] + gly-L-asn [inside] (rxn30276; gapfilling)
gly-L-asn [inside] <=> gly-L-asn [outside] (rxn30277; gapfilling)
H2O [inside] + ATP [inside] + gly-L-gln [outside] => ADP [inside] + Phosphate [inside] + H+ [inside] + gly-L-gln [inside] (rxn30278; gapfilling)
gly-L-gln [inside] <=> gly-L-gln [outside] (rxn30279; gapfilling)
H2O [inside] + ATP [inside] + L-met-L-ala [outside] => ADP [inside] + Phosphate [inside] + H+ [inside] + L-met-L-ala [inside] (rxn30280; gapfilling)
L-met-L-ala [inside] <=> L-met-L-ala [outside] (rxn30281; gapfilling)
H2O [inside] + ATP [inside] + 2 Calcium [inside] <=> ADP [inside] + Phosphate [inside] + H+ [outside] + 2 Calcium [outside] (rxn30305; gapfilling)
Phosphate [inside] + 2-Phospho-D-glycerate [outside] <=> Phosphate [outside] + 2-Phospho-D-glycerate [inside] (rxn30450; gapfilling)
Phosphate [inside] + 3-Phosphoglycerate [outside] <=> Phosphate [outside] + 3-Phosphoglycerate [inside] (rxn30451; gapfilling)
H2O [inside] + ATP [inside] + Ciliatine [outside] => ADP [inside] + Phosphate [inside] + H+ [inside] + Ciliatine [inside] (rxn30453; gapfilling)
H+ [outside] + Ampicillin [inside] <=> H+ [inside] + Ampicillin [outside] (rxn30455; gapfilling)
H+ [outside] + Chloramphenicol [inside] <=> H+ [inside] + Chloramphenicol [outside] (rxn30460; gapfilling)
Chloramphenicol [outside] <=> Chloramphenicol [inside] (rxn30461; gapfilling)
H+ [outside] + Cefotaxime [inside] <=> H+ [inside] + Cefotaxime [outside] (rxn30464; gapfilling)
Citrate [outside] + Na+ [outside] <=> Citrate [inside] + Na+ [inside] (rxn30467; gapfilling)
H+ [outside] + Ciprofloxacin [inside] <=> H+ [inside] + Ciprofloxacin [outside] (rxn30470; gapfilling)
Ciprofloxacin [outside] <=> Ciprofloxacin [inside] (rxn30471; gapfilling)
H+ [outside] + ddca [outside] <=> H+ [inside] + ddca [inside] (rxn30477; gapfilling)
Formate [inside] + 2 H+ [outside] + Ubiquinone-8 [outside] => CO2 [inside] + H+ [inside] + Ubiquinol-8 [outside] (rxn30480; gapfilling)
CO2 [inside] + H+ [inside] + Menaquinol 8 [outside] => Formate [inside] + 2 H+ [outside] + Menaquinone 8 [outside] (rxn30481; gapfilling)
H+ [outside] + fluoroquinolone deriv [inside] <=> H+ [inside] + fluoroquinolone deriv [outside] (rxn30482; gapfilling)
fluoroquinolone deriv [outside] <=> fluoroquinolone deriv [inside] (rxn30483; gapfilling)
D-Glutamate [outside] + Na+ [outside] <=> D-Glutamate [inside] + Na+ [inside] (rxn30484; gapfilling)
lipopolysaccharide core in salmonella [inside] + o-antigen Salmonella typhimurium [inside] => H+ [inside] + Bactoprenyl diphosphate [outside] + Lipopolysaccharide-O5 (Salmonella) [inside] (rxn30491; gapfilling)
lipopolysaccharide core in salmonella [inside] <=> lipopolysaccharide core in salmonella [outside] (rxn30493; gapfilling)
NAD [inside] + 3 H+ [outside] + Menaquinol 8 [inside] => NADH [inside] + 4 H+ [inside] + Menaquinone 8 [inside] (rxn30497; gapfilling)
H+ [inside] + Nitrate [inside] + Menaquinol 8 [outside] => H2O [inside] + Nitrite [inside] + Menaquinone 8 [outside] (rxn30502; gapfilling)
H+ [inside] + Nitrite [inside] + 3 Menaquinol 8 [outside] => 2 H2O [inside] + NH3 [inside] + 3 Menaquinone 8 [outside] (rxn30503; gapfilling)
H+ [inside] + Nitrite [inside] + 3 Ubiquinol-8 [outside] => 2 H2O [inside] + NH3 [inside] + 3 Ubiquinone-8 [outside] (rxn30504; gapfilling)
H+ [outside] + Undecaprenyl diphosphate galactose-rhamnose-mannose-abequose-acetyl [inside] <=> H+ [inside] + Undecaprenyl diphosphate galactose-rhamnose-mannose-abequose-acetyl [outside] (rxn30506; gapfilling)
30 Undecaprenyl diphosphate galactose-rhamnose-mannose-abequose-acetyl [inside] => 29 H+ [inside] + 29 Bactoprenyl diphosphate [outside] + o-antigen Salmonella typhimurium [inside] (rxn30507; gapfilling)
H+ [outside] + octadecenoate [outside] <=> H+ [inside] + octadecenoate [inside] (rxn30508; gapfilling)
Oxaloacetate [inside] + H+ [outside] + 2 Na+ [inside] => CO2 [inside] + Pyruvate [inside] + 2 Na+ [outside] (rxn30509; gapfilling)
Phosphate [inside] + Phosphoenolpyruvate [outside] <=> Phosphate [outside] + Phosphoenolpyruvate [inside] (rxn30513; gapfilling)
Na+ [outside] + (S,S)-Tartaric acid [outside] <=> Na+ [inside] + (S,S)-Tartaric acid [inside] (rxn30525; gapfilling)
Tartrate [outside] + Na+ [outside] <=> Tartrate [inside] + Na+ [inside] (rxn30526; gapfilling)
H+ [outside] + Tridecanoate [outside] <=> H+ [inside] + Tridecanoate [inside] (rxn30528; gapfilling)
H2S2O3 [inside] + Menaquinol 8 [outside] => H+ [inside] + Sulfite [inside] + H2S [inside] + Menaquinone 8 [outside] (rxn30529; gapfilling)
H2S2O3 [inside] + 2-Demethylmenaquinol 8 [outside] => H+ [inside] + Sulfite [inside] + H2S [inside] + 2-Demethylmenaquinone 8 [outside] (rxn30530; gapfilling)
Trithionate [outside] + Menaquinol 8 [inside] => Sulfite [outside] + H2S2O3 [outside] + Menaquinone 8 [inside] (rxn30531; gapfilling)
Trithionate [inside] + Ubiquinol-8 [outside] <=> Sulfite [inside] + H2S2O3 [inside] + Ubiquinone-8 [outside] (rxn30532; gapfilling)
Tetrathionate [outside] + Menaquinol 8 [inside] => 2 H2S2O3 [outside] + Menaquinone 8 [inside] (rxn30533; gapfilling)
Tetrathionate [inside] + Ubiquinol-8 [outside] <=> 2 H2S2O3 [inside] + Ubiquinone-8 [outside] (rxn30534; gapfilling)
NAD [inside] + CoA [inside] + 2-Oxoglutarate [inside] <=> NADH [inside] + CO2 [outside] + Succinyl-CoA [outside] (rxn30621; gapfilling)
H2O [inside] + Acetyl-CoA [outside] + Oxaloacetate [outside] => CoA [outside] + H+ [outside] + Citrate [outside] (rxn30641; gapfilling)
2 H+ [outside] + Ubiquinol-6 [outside] + 2 Cytochromes-C-Oxidized [outside] <=> 4 H+ [inside] + Q [outside] + 2 Cytochromes-C-Reduced [outside] (rxn30644; gapfilling)
O2 [inside] + 8 H+ [outside] + 4 Cytochromes-C-Reduced [outside] => 2 H2O [inside] + 4 H+ [inside] + 4 Cytochromes-C-Oxidized [outside] (rxn30645; gapfilling)
H2O [inside] + Fumarate [outside] <=> L-Malate [outside] (rxn30674; gapfilling)
NAD [inside] + D-threo-Isocitric acid [inside] => NADH [inside] + CO2 [outside] + 2-Oxoglutarate [inside] (rxn30716; gapfilling)
NAD [inside] + CoA [inside] + Pyruvate [outside] <=> NADH [inside] + CO2 [outside] + Acetyl-CoA [inside] (rxn30753; gapfilling)
ATP [inside] + CoA [outside] + Succinate [outside] => ADP [inside] + Phosphate [inside] + Succinyl-CoA [inside] (rxn31087; gapfilling)
Starch [inside] <=> Starch_biomass [outside] (rxn31111; gapfilling)
hn [outside] <=> hn [inside] (rxn31154; gapfilling)
2-Phospho-D-glycerate [inside] <=> 2-Phospho-D-glycerate [outside] (rxn31165; gapfilling)
alpha-D-Glucose 6-phosphate [inside] <=> alpha-D-Glucose 6-phosphate [outside] (rxn31166; gapfilling)
Glyceraldehyde3-phosphate [inside] <=> Glyceraldehyde3-phosphate [outside] (rxn31167; gapfilling)
3-Phosphoglycerate [inside] <=> 3-Phosphoglycerate [outside] (rxn31169; gapfilling)
NADH [inside] + 3 H+ [inside] + 2 Ascorbate radical [outside] => NAD [inside] + 2 L-Ascorbate [outside] (rxn31204; gapfilling)
H2O2 [inside] + L-Ascorbate [outside] + H+ [inside] => 2 H2O [inside] + Dehydroascorbate [outside] (rxn31205; gapfilling)
alpha-D-Glucose [outside] <=> D-Glucose [inside] (rxn31356; gapfilling)
Starch [inside] <=> Starch [outside] (rxn31357; gapfilling)
D-Ribulose 1,5-bisphosphate [inside] <=> D-Ribulose 1,5-bisphosphate [outside] (rxn31561; gapfilling)
Starch [inside] <=> C00369_biomass [outside] (rxn31640; gapfilling)
Ferrocytochrome b5 [inside] <=> Ferrocytochrome b5 [outside] (rxn31752; gapfilling)
Methanamine [inside] <=> Methanamine [outside] (rxn31759; gapfilling)
3-(2-propenoic acid)-4,6-hydroxy cyclohexa-2,5-dienone [inside] <=> 3-(2-propenoic acid)-4,6-hydroxy cyclohexa-2,5-dienone [outside] (rxn31764; gapfilling)
Vitamin E [inside] <=> Vitamin E [outside] (rxn31770; gapfilling)
2-Aceto-2-hydroxybutanoate [inside] <=> 2-Aceto-2-hydroxybutanoate [outside] (rxn31788; gapfilling)
Carbamate [inside] <=> Carbamate [outside] (rxn31793; gapfilling)
4-hydroxyproline [inside] <=> 4-hydroxyproline [outside] (rxn31794; gapfilling)
OPC4-CoA [inside] <=> OPC4-CoA [outside] (rxn31804; gapfilling)
L-Glutamyl-tRNA-Glu [inside] <=> L-Glutamyl-tRNA-Glu [outside] (rxn31805; gapfilling)
L-Galactono-1,4-lactone [inside] <=> L-Galactono-1,4-lactone [outside] (rxn31818; gapfilling)
IAA-Ala [inside] <=> IAA-Ala [outside] (rxn31819; gapfilling)
10-Formyltetrahydrofolate [inside] <=> 10-Formyltetrahydrofolate [outside] (rxn31828; gapfilling)
Naphthyl-2-methyl-succinyl-CoA [inside] <=> Naphthyl-2-methyl-succinyl-CoA [outside] (rxn31843; gapfilling)
2,3-Dihydroxy-isovalerate [inside] <=> 2,3-Dihydroxy-isovalerate [outside] (rxn31849; gapfilling)
N-Succinyl-L-glutamate 5-semialdehyde [inside] <=> N-Succinyl-L-glutamate 5-semialdehyde [outside] (rxn31852; gapfilling)
CDPethanolamine [inside] <=> CDPethanolamine [outside] (rxn31874; gapfilling)
Sphinganine [inside] <=> Sphinganine [outside] (rxn31884; gapfilling)
Succinylbenzoyl-CoA [inside] <=> Succinylbenzoyl-CoA [outside] (rxn31897; gapfilling)
2-hydroxybenzoyl-CoA [inside] <=> 2-hydroxybenzoyl-CoA [outside] (rxn31898; gapfilling)
1-18:1-2-16:0-digalactosyldiacylglycerol [inside] <=> 1-18:1-2-16:0-digalactosyldiacylglycerol [outside] (rxn31909; gapfilling)
(2E)-Hexadecenoyl-CoA [inside] <=> (2E)-Hexadecenoyl-CoA [outside] (rxn31916; gapfilling)
Thiamine phosphate [inside] <=> Thiamine phosphate [outside] (rxn31927; gapfilling)
L-3-Cyanoalanine [inside] <=> L-3-Cyanoalanine [outside] (rxn31937; gapfilling)
N-Acetylputrescine [inside] <=> N-Acetylputrescine [outside] (rxn31941; gapfilling)
OPC4-trans-2-enoyl-CoA [inside] <=> OPC4-trans-2-enoyl-CoA [outside] (rxn31943; gapfilling)
FMN [inside] <=> FMN [outside] (rxn31949; gapfilling)
OPC6-CoA [inside] <=> OPC6-CoA [outside] (rxn31967; gapfilling)
Reduced electron-transferring flavoprotein [inside] <=> Reduced electron-transferring flavoprotein [outside] (rxn31969; gapfilling)
Imidazolone acetate [inside] <=> Imidazolone acetate [outside] (rxn31989; gapfilling)
beta-Carotene [inside] <=> beta-Carotene [outside] (rxn31999; gapfilling)
Reduced rubredoxin [inside] <=> Reduced rubredoxin [outside] (rxn32000; gapfilling)
Tryptamine [inside] <=> Tryptamine [outside] (rxn32033; gapfilling)
Sphingoid [inside] <=> Sphingoid [outside] (rxn32034; gapfilling)
Pyridoxine phosphate [inside] <=> Pyridoxine phosphate [outside] (rxn32037; gapfilling)
IAA-Leu [inside] <=> IAA-Leu [outside] (rxn32046; gapfilling)
3-Dehydroteasterone [inside] <=> 3-Dehydroteasterone [outside] (rxn32059; gapfilling)
1-(9Z,12Z-octadecadienoyl)-2-hexadecanoyl-3-O-beta-D-galactosyl-sn-glycerol [inside] <=> 1-(9Z,12Z-octadecadienoyl)-2-hexadecanoyl-3-O-beta-D-galactosyl-sn-glycerol [outside] (rxn32061; gapfilling)
H+ [outside] + SALC [inside] <=> H+ [inside] + SALC [outside] (rxn32067; gapfilling)
6-Deoxoteasterone [inside] <=> 6-Deoxoteasterone [outside] (rxn32075; gapfilling)
cis-2-Methylaconitate [inside] <=> cis-2-Methylaconitate [outside] (rxn32077; gapfilling)
N2-Succinyl-L-arginine [inside] <=> N2-Succinyl-L-arginine [outside] (rxn32080; gapfilling)
tRNA-Glu [inside] <=> tRNA-Glu [outside] (rxn32082; gapfilling)
Terephthalate [inside] <=> Terephthalate [outside] (rxn32096; gapfilling)
D-Xylulose5-phosphate [inside] <=> D-Xylulose5-phosphate [outside] (rxn32097; gapfilling)
Reducedferredoxin [inside] <=> Reducedferredoxin [outside] (rxn32106; gapfilling)
L-Fucose 1-phosphate [inside] <=> L-Fucose 1-phosphate [outside] (rxn32115; gapfilling)
L-erythro-4-Hydroxyglutamate [inside] <=> L-erythro-4-Hydroxyglutamate [outside] (rxn32134; gapfilling)
Inositol 1,2,3,5,6-pentakisphosphate [inside] <=> Inositol 1,2,3,5,6-pentakisphosphate [outside] (rxn32135; gapfilling)
Selenide [inside] <=> Selenide [outside] (rxn32137; gapfilling)
Tretin M [inside] <=> Tretin M [outside] (rxn32151; gapfilling)
1D-myo-inositol (1,2,3,5,6) pentakisphosphate [inside] <=> 1D-myo-inositol (1,2,3,5,6) pentakisphosphate [outside] (rxn32162; gapfilling)
Oxidized-Flavoproteins [inside] <=> Oxidized-Flavoproteins [outside] (rxn32169; gapfilling)
1-Alkenyl-2-acylglycerol [inside] <=> 1-Alkenyl-2-acylglycerol [outside] (rxn32172; gapfilling)
Cytochromes-C-Oxidized [inside] <=> Cytochromes-C-Oxidized [outside] (rxn32182; gapfilling)
Androstenedione [inside] <=> Androstenedione [outside] (rxn32183; gapfilling)
6-Deoxocathasterone [inside] <=> 6-Deoxocathasterone [outside] (rxn32184; gapfilling)
L-PHOSPHATIDATE [inside] <=> L-PHOSPHATIDATE [outside] (rxn32214; gapfilling)
Protein C-terminal S-farnesyl-L-cysteine [inside] <=> Protein C-terminal S-farnesyl-L-cysteine [outside] (rxn32217; gapfilling)
Phosphate [outside] + alpha-D-Glucose 6-phosphate [inside] <=> Phosphate [inside] + alpha-D-Glucose 6-phosphate [outside] (rxn32224; gapfilling)
1-(9Z-octadecenoyl)-2-(7Z,10Z-hexadecadienoyl)-3-O-beta-D-galactosyl-sn-glycerol [inside] <=> 1-(9Z-octadecenoyl)-2-(7Z,10Z-hexadecadienoyl)-3-O-beta-D-galactosyl-sn-glycerol [outside] (rxn32240; gapfilling)
Phosphodimethylethanolamine [inside] <=> Phosphodimethylethanolamine [outside] (rxn32250; gapfilling)
Sedoheptulose 1,7-bisphosphate [inside] <=> Sedoheptulose 1,7-bisphosphate [outside] (rxn32263; gapfilling)
1-18:3-2-16:0-digalactosyldiacylglycerol [inside] <=> 1-18:3-2-16:0-digalactosyldiacylglycerol [outside] (rxn32274; gapfilling)
2-Acetamido-5-oxopentanoate [inside] <=> 2-Acetamido-5-oxopentanoate [outside] (rxn32284; gapfilling)
5-Hydroxyferulate [inside] <=> 5-Hydroxyferulate [outside] (rxn32302; gapfilling)
N-Acetyl-D-glucosamine 6-phosphate [inside] <=> N-Acetyl-D-glucosamine 6-phosphate [outside] (rxn32306; gapfilling)
L-4-Hydroxyglutamatesemialdehyde [inside] <=> L-4-Hydroxyglutamatesemialdehyde [outside] (rxn32313; gapfilling)
S-Adenosylmethioninamine [inside] <=> S-Adenosylmethioninamine [outside] (rxn32317; gapfilling)
GAR [inside] <=> GAR [outside] (rxn32322; gapfilling)
2-trans-Hexadecenal [inside] <=> 2-trans-Hexadecenal [outside] (rxn32340; gapfilling)
2-Oxoglutaramate [inside] <=> 2-Oxoglutaramate [outside] (rxn32346; gapfilling)
dTDP-4-oxo-L-rhamnose [inside] <=> dTDP-4-oxo-L-rhamnose [outside] (rxn32353; gapfilling)
3-Hydroxyisobutyryl-CoA [inside] <=> 3-Hydroxyisobutyryl-CoA [outside] (rxn32354; gapfilling)
Aniline [inside] <=> Aniline [outside] (rxn32360; gapfilling)
beta-Tocopherol [inside] <=> beta-Tocopherol [outside] (rxn32366; gapfilling)
1-(9Z,12Z,15Z-octadecatrienoyl)-2-(7Z-hexadecenoyl)-3-O-beta-D-galactosyl-sn-glycerol [inside] <=> 1-(9Z,12Z,15Z-octadecatrienoyl)-2-(7Z-hexadecenoyl)-3-O-beta-D-galactosyl-sn-glycerol [outside] (rxn32373; gapfilling)
2-Polyprenyl-6-methoxyphenol [inside] <=> 2-Polyprenyl-6-methoxyphenol [outside] (rxn32392; gapfilling)
2,4,6-Trihydroxybenzophenone [inside] <=> 2,4,6-Trihydroxybenzophenone [outside] (rxn32403; gapfilling)
1,2-Diacyl-sn-glycerol [inside] <=> 1,2-Diacyl-sn-glycerol [outside] (rxn32410; gapfilling)
1,2-Dihydronaphthalene-1,2-diol [inside] <=> 1,2-Dihydronaphthalene-1,2-diol [outside] (rxn32429; gapfilling)
Acrylate [inside] <=> Acrylate [outside] (rxn32437; gapfilling)
Oxidized-hemoproteins [inside] <=> Oxidized-hemoproteins [outside] (rxn32439; gapfilling)
Methylmalonate [inside] <=> Methylmalonate [outside] (rxn32445; gapfilling)
SHCHC [inside] <=> SHCHC [outside] (rxn32465; gapfilling)
trans-lycopene [inside] <=> trans-lycopene [outside] (rxn32472; gapfilling)
3-Hydroxybenzoate [inside] <=> 3-Hydroxybenzoate [outside] (rxn32474; gapfilling)
C25-Allenic-apo-aldehyde [inside] <=> C25-Allenic-apo-aldehyde [outside] (rxn32476; gapfilling)
(22R,23R)-22,23-Dihydroxy-campest-4-en-3-one [inside] <=> (22R,23R)-22,23-Dihydroxy-campest-4-en-3-one [outside] (rxn32489; gapfilling)
5-Formyluracil [inside] <=> 5-Formyluracil [outside] (rxn32495; gapfilling)
IAA methyl ester [inside] <=> IAA methyl ester [outside] (rxn32498; gapfilling)
L-Glutamate [outside] + L-Proline [inside] <=> L-Glutamate [inside] + L-Proline [outside] (rxn32502; gapfilling)
3-Oxopropanoate [inside] <=> 3-Oxopropanoate [outside] (rxn32503; gapfilling)
Ferulaldehyde [inside] <=> Ferulaldehyde [outside] (rxn32505; gapfilling)
(S)-2-Acetolactate [inside] <=> (S)-2-Acetolactate [outside] (rxn32510; gapfilling)
Oleoyl-CoA [inside] <=> Oleoyl-CoA [outside] (rxn32522; gapfilling)
Sedoheptulose7-phosphate [inside] <=> Sedoheptulose7-phosphate [outside] (rxn32530; gapfilling)
Plasmenylethanolamine [inside] <=> Plasmenylethanolamine [outside] (rxn32537; gapfilling)
Lecithin [inside] <=> Lecithin [outside] (rxn32547; gapfilling)
1-(9Z-octadecenoyl)-2-(7Z,10Z,13Z-hexadecatrienoyl)-3-O-beta-D-galactosyl-sn-glycerol [inside] <=> 1-(9Z-octadecenoyl)-2-(7Z,10Z,13Z-hexadecatrienoyl)-3-O-beta-D-galactosyl-sn-glycerol [outside] (rxn32563; gapfilling)
Propionyl-CoA [inside] <=> Propionyl-CoA [outside] (rxn32564; gapfilling)
Chorismate [inside] <=> Chorismate [outside] (rxn32592; gapfilling)
5-Hydroxy-2-oxo-4-ureido-2,5-dihydro-1H-imidazole-5-carboxylate [inside] <=> 5-Hydroxy-2-oxo-4-ureido-2,5-dihydro-1H-imidazole-5-carboxylate [outside] (rxn32610; gapfilling)
3-Oxohexanoyl-CoA [inside] <=> 3-Oxohexanoyl-CoA [outside] (rxn32618; gapfilling)
Reduced-hemoproteins [inside] <=> Reduced-hemoproteins [outside] (rxn32627; gapfilling)
5-Formyltetrahydrofolate [inside] <=> 5-Formyltetrahydrofolate [outside] (rxn32628; gapfilling)
Protein C-terminal S-farnesyl-L-cysteine methyl ester [inside] <=> Protein C-terminal S-farnesyl-L-cysteine methyl ester [outside] (rxn32639; gapfilling)
Caffeyl aldehyde [inside] <=> Caffeyl aldehyde [outside] (rxn32650; gapfilling)
3-phosphoadenylylsulfate [inside] <=> 3-phosphoadenylylsulfate [outside] (rxn32662; gapfilling)
5-O--1-Carboxyvinyl-3-phosphoshikimate [inside] <=> 5-O--1-Carboxyvinyl-3-phosphoshikimate [outside] (rxn32664; gapfilling)
Linoleoyl-CoA [inside] <=> Linoleoyl-CoA [outside] (rxn32669; gapfilling)
Oxidized-Ferroproteins [inside] <=> Oxidized-Ferroproteins [outside] (rxn32681; gapfilling)
Methacrylyl-CoA [inside] <=> Methacrylyl-CoA [outside] (rxn32689; gapfilling)
OPC8-3-ketoacyl-CoA [inside] <=> OPC8-3-ketoacyl-CoA [outside] (rxn32691; gapfilling)
GDP-L-fucose [inside] <=> GDP-L-fucose [outside] (rxn32707; gapfilling)
Geranylgeranyl diphosphate [inside] <=> Geranylgeranyl diphosphate [outside] (rxn32719; gapfilling)
2-Hydroxyethyl-ThPP [inside] <=> 2-Hydroxyethyl-ThPP [outside] (rxn32729; gapfilling)
(2E)-Hexadecenoyl-[acp] [inside] <=> (2E)-Hexadecenoyl-[acp] [outside] (rxn32732; gapfilling)
OPC6-3-ketoacyl-CoA [inside] <=> OPC6-3-ketoacyl-CoA [outside] (rxn32741; gapfilling)
L-Aspartate4-semialdehyde [inside] <=> L-Aspartate4-semialdehyde [outside] (rxn32742; gapfilling)
1-(9Z-octadecenoyl)-2-hexadecanoyl-3-O-beta-D-galactosyl-sn-glycerol [inside] <=> 1-(9Z-octadecenoyl)-2-hexadecanoyl-3-O-beta-D-galactosyl-sn-glycerol [outside] (rxn32763; gapfilling)
6-Phosphosucrose [inside] <=> 6-Phosphosucrose [outside] (rxn32764; gapfilling)
e- [inside] <=> e- [outside] (rxn32771; gapfilling)
6-Phospho-D-gluconate [inside] <=> 6-Phospho-D-gluconate [outside] (rxn32772; gapfilling)
1-Alkyl-sn-glycero-3-phosphocholine [inside] <=> 1-Alkyl-sn-glycero-3-phosphocholine [outside] (rxn32783; gapfilling)
1-18:2-2-16:0-digalactosyldiacylglycerol [inside] <=> 1-18:2-2-16:0-digalactosyldiacylglycerol [outside] (rxn32784; gapfilling)
5-Hydroxyisourate [inside] <=> 5-Hydroxyisourate [outside] (rxn32811; gapfilling)
N6-Dimethylallyladenine [inside] <=> N6-Dimethylallyladenine [outside] (rxn32832; gapfilling)
Phosphocholine [inside] <=> Phosphocholine [outside] (rxn32846; gapfilling)
OPC4-3-ketoacyl-CoA [inside] <=> OPC4-3-ketoacyl-CoA [outside] (rxn32890; gapfilling)
5-Hydroxymethyluracil [inside] <=> 5-Hydroxymethyluracil [outside] (rxn32892; gapfilling)
Dimethylacryloyl-CoA [inside] <=> Dimethylacryloyl-CoA [outside] (rxn32894; gapfilling)
PGF2a [inside] <=> PGF2a [outside] (rxn32895; gapfilling)
CPD-171 [inside] <=> CPD-171 [outside] (rxn32904; gapfilling)
3-Methylglutaconyl-CoA [inside] <=> 3-Methylglutaconyl-CoA [outside] (rxn32905; gapfilling)
Aminoacetone [inside] <=> Aminoacetone [outside] (rxn32908; gapfilling)
3-Hydroxyanthranilate [inside] <=> 3-Hydroxyanthranilate [outside] (rxn32916; gapfilling)
Provitamin D3 [inside] <=> Provitamin D3 [outside] (rxn32922; gapfilling)
1-(9Z,12Z-octadecadienoyl)-2-(7Z-hexadecenoyl)-3-O-beta-D-galactosyl-sn-glycerol [inside] <=> 1-(9Z,12Z-octadecadienoyl)-2-(7Z-hexadecenoyl)-3-O-beta-D-galactosyl-sn-glycerol [outside] (rxn32925; gapfilling)
1,4-Dihydroxy-2-naphthoyl-CoA [inside] <=> 1,4-Dihydroxy-2-naphthoyl-CoA [outside] (rxn32930; gapfilling)
Phosphatidylinositol-4,5-bisphosphate [inside] <=> Phosphatidylinositol-4,5-bisphosphate [outside] (rxn32948; gapfilling)
Ubiquinone-8 [inside] <=> Ubiquinone-8 [outside] (rxn32949; gapfilling)
3'-Phosphoadenylylselenate [inside] <=> 3'-Phosphoadenylylselenate [outside] (rxn32957; gapfilling)
Phosphatidylinositol-3,4,5-trisphosphate [inside] <=> Phosphatidylinositol-3,4,5-trisphosphate [outside] (rxn32958; gapfilling)
3-Dehydro-6-deoxoteasterone [inside] <=> 3-Dehydro-6-deoxoteasterone [outside] (rxn32959; gapfilling)
Inositol 1,3,4,5-tetrakisphosphate [inside] <=> Inositol 1,3,4,5-tetrakisphosphate [outside] (rxn32963; gapfilling)
Arachidonyl-CoA [inside] <=> Arachidonyl-CoA [outside] (rxn32964; gapfilling)
Naphthyl-2-oxomethyl-succinyl-CoA [inside] <=> Naphthyl-2-oxomethyl-succinyl-CoA [outside] (rxn32976; gapfilling)
Selenite [inside] <=> Selenite [outside] (rxn32983; gapfilling)
L-Galactose [inside] <=> L-Galactose [outside] (rxn32986; gapfilling)
3-Sulfinoalanine [inside] <=> 3-Sulfinoalanine [outside] (rxn32994; gapfilling)
Mercaptopyruvate [inside] <=> Mercaptopyruvate [outside] (rxn32999; gapfilling)
Cerebroside [inside] <=> Cerebroside [outside] (rxn33002; gapfilling)
gamma-Carotene [inside] <=> gamma-Carotene [outside] (rxn33009; gapfilling)
(CH3)2NH [inside] <=> (CH3)2NH [outside] (rxn33011; gapfilling)
S-Formylglutathione [inside] <=> S-Formylglutathione [outside] (rxn33017; gapfilling)
1-O-Sinapoyl-beta-D-glucose [inside] <=> 1-O-Sinapoyl-beta-D-glucose [outside] (rxn33020; gapfilling)
KDO [inside] <=> KDO [outside] (rxn33022; gapfilling)
Benzyl cyanide [inside] <=> Benzyl cyanide [outside] (rxn33026; gapfilling)
5,7,24(28)-Ergostatrienol [inside] <=> 5,7,24(28)-Ergostatrienol [outside] (rxn33030; gapfilling)
Phosphatidyl-N-dimethylethanolamine [inside] <=> Phosphatidyl-N-dimethylethanolamine [outside] (rxn33048; gapfilling)
Tiglyl-CoA [inside] <=> Tiglyl-CoA [outside] (rxn33056; gapfilling)
Hexadecanal [inside] <=> Hexadecanal [outside] (rxn33089; gapfilling)
(E)-geranyl phosphate [inside] <=> (E)-geranyl phosphate [outside] (rxn33100; gapfilling)
dTDP-4-oxo-6-deoxy-D-glucose [inside] <=> dTDP-4-oxo-6-deoxy-D-glucose [outside] (rxn33101; gapfilling)
Inositol 4-phosphate [inside] <=> Inositol 4-phosphate [outside] (rxn33102; gapfilling)
2'-Hydroxyferulic acid [inside] <=> 2'-Hydroxyferulic acid [outside] (rxn33107; gapfilling)
3-Methylbut-2-enal [inside] <=> 3-Methylbut-2-enal [outside] (rxn33112; gapfilling)
5-O-Caffeoylshikimic acid [inside] <=> 5-O-Caffeoylshikimic acid [outside] (rxn33126; gapfilling)
2-hydroxy-2-methylbutyronitrile [inside] <=> 2-hydroxy-2-methylbutyronitrile [outside] (rxn33153; gapfilling)
3-Hydroxyisobutyrate [inside] <=> 3-Hydroxyisobutyrate [outside] (rxn33156; gapfilling)
galacturonate [inside] <=> galacturonate [outside] (rxn33158; gapfilling)
Retinol [inside] <=> Retinol [outside] (rxn33167; gapfilling)
Selenocystathionine [inside] <=> Selenocystathionine [outside] (rxn33198; gapfilling)
4-Phospho-L-aspartate [inside] <=> 4-Phospho-L-aspartate [outside] (rxn33202; gapfilling)
p-Coumaraldehyde [inside] <=> p-Coumaraldehyde [outside] (rxn33204; gapfilling)
O-Phospho-L-homoserine [inside] <=> O-Phospho-L-homoserine [outside] (rxn33214; gapfilling)
Dehydroascorbate [inside] <=> Dehydroascorbate [outside] (rxn33215; gapfilling)
Oxidizedferredoxin [inside] <=> Oxidizedferredoxin [outside] (rxn33219; gapfilling)
L-Cysteate [inside] <=> L-Cysteate [outside] (rxn33226; gapfilling)
2-Hydroxy-3-keto-5-methylthiopentenyl-1-phosphate [inside] <=> 2-Hydroxy-3-keto-5-methylthiopentenyl-1-phosphate [outside] (rxn33236; gapfilling)
O-Acetyl-L-homoserine [inside] <=> O-Acetyl-L-homoserine [outside] (rxn33254; gapfilling)
2-Methylbutyryl-CoA [inside] <=> 2-Methylbutyryl-CoA [outside] (rxn33257; gapfilling)
Pyridoxamine phosphate [inside] <=> Pyridoxamine phosphate [outside] (rxn33278; gapfilling)
Arachidonate [inside] <=> Arachidonate [outside] (rxn33309; gapfilling)
Glutaconyl-1-CoA [inside] <=> Glutaconyl-1-CoA [outside] (rxn33326; gapfilling)
3-Indoleacetonitrile [inside] <=> 3-Indoleacetonitrile [outside] (rxn33336; gapfilling)
Naphthalene-1,4-diol [inside] <=> Naphthalene-1,4-diol [outside] (rxn33344; gapfilling)
3-Oxodecanoyl-CoA [inside] <=> 3-Oxodecanoyl-CoA [outside] (rxn33358; gapfilling)
3-Polyprenyl-4-hydroxy-5-methoxybenzoate [inside] <=> 3-Polyprenyl-4-hydroxy-5-methoxybenzoate [outside] (rxn33362; gapfilling)
3-Phosphonooxypyruvate [inside] <=> 3-Phosphonooxypyruvate [outside] (rxn33366; gapfilling)
Inositol 3,4,5,6-tetrakisphosphate [inside] <=> Inositol 3,4,5,6-tetrakisphosphate [outside] (rxn33369; gapfilling)
Ferricytochrome b5 [inside] <=> Ferricytochrome b5 [outside] (rxn33371; gapfilling)
3-Hydroxy-L-1-pyrroline-5-carboxylate [inside] <=> 3-Hydroxy-L-1-pyrroline-5-carboxylate [outside] (rxn33379; gapfilling)
Homocysteine [inside] <=> Homocysteine [outside] (rxn33393; gapfilling)
Oxidized rubredoxin [inside] <=> Oxidized rubredoxin [outside] (rxn33421; gapfilling)
Reduced-Ferroproteins [inside] <=> Reduced-Ferroproteins [outside] (rxn33422; gapfilling)
2-methyl-3-hydroxy-butyryl-CoA [inside] <=> 2-methyl-3-hydroxy-butyryl-CoA [outside] (rxn33457; gapfilling)
1,3-diphosphateglycerate [inside] <=> 1,3-diphosphateglycerate [outside] (rxn33459; gapfilling)
S-(Hydroxymethyl)glutathione [inside] <=> S-(Hydroxymethyl)glutathione [outside] (rxn33460; gapfilling)
1-Phospho-alpha-D-glucuronate [inside] <=> 1-Phospho-alpha-D-glucuronate [outside] (rxn33466; gapfilling)
3-Hydroxypropanoyl-CoA [inside] <=> 3-Hydroxypropanoyl-CoA [outside] (rxn33473; gapfilling)
3-Indoleacetaldoxime [inside] <=> 3-Indoleacetaldoxime [outside] (rxn33482; gapfilling)
Linoleate [inside] <=> Linoleate [outside] (rxn33504; gapfilling)
(2Z)-3-(3,4-dihydroxyphenyl)prop-2-enoic acid [inside] <=> (2Z)-3-(3,4-dihydroxyphenyl)prop-2-enoic acid [outside] (rxn33510; gapfilling)
3-Oxo-2-methylpropanoate [inside] <=> 3-Oxo-2-methylpropanoate [outside] (rxn33511; gapfilling)
Isopentenyl adenosine [inside] <=> Isopentenyl adenosine [outside] (rxn33521; gapfilling)
Indolylmethylthiohydroximate [inside] <=> Indolylmethylthiohydroximate [outside] (rxn33523; gapfilling)
Cytochrome c2+ [inside] <=> Cytochrome c2+ [outside] (rxn33525; gapfilling)
AIR [inside] <=> AIR [outside] (rxn33535; gapfilling)
Nitrobenzol [inside] <=> Nitrobenzol [outside] (rxn33545; gapfilling)
UDP-L-arabinose [inside] <=> UDP-L-arabinose [outside] (rxn33555; gapfilling)
Desmosterol [inside] <=> Desmosterol [outside] (rxn33561; gapfilling)
N-acetyl-glucosamine-1-phosphate [inside] <=> N-acetyl-glucosamine-1-phosphate [outside] (rxn33562; gapfilling)
Selenohomocysteine [inside] <=> Selenohomocysteine [outside] (rxn33565; gapfilling)